MNXR203211: reaction in the MetaNetX namespace

Reaction: 2 oxidized [4Fe-4S]-[ferredoxin] (MNXM1563418) + aminoacetaldehyde (MNXM2212) + H2O (WATER) = 2 reduced [4Fe-4S]-[ferredoxin] (MNXM1563419) + glycine (MNXM29)
Not balanced or not checked.
Compounds:
- oxidized [4Fe-4S]-[ferredoxin] (MNXM1563418; rheaG:18797)
- aminoacetaldehyde (MNXM2212; chebi:58213), C2H6NO, charge 1, SMILES [NH3+]CC=O
- H2O (WATER; mnx:WATER), H2O, charge 0, SMILES [H]O[H]
- reduced [4Fe-4S]-[ferredoxin] (MNXM1563419; rheaG:18798)
- glycine (MNXM29; chebi:57305), C2H5NO2, charge 0, SMILES [NH3+]CC(=O)[O-]

The same reaction in each source database:
- Rhea 80639: aminoacetaldehyde + 2 oxidized [4Fe-4S]-[ferredoxin] + H2O = 2 reduced [4Fe-4S]-[ferredoxin] + glycine + 3 H(+)
